CXCL1
Type: protein
Organism: Homo sapiens
Identifier: P09341
Protein name: Growth-regulated alpha protein

Targets:
1. CXCL1 up-regulates GLI1 (indirect). PMID 16885213
2. CXCL1 up-regulates Neutrophil_activation (phenotype) (indirect). PMID 35022267
3. CXCL1 up-regulates the activity of CXCR2 by binding. PMID 38309677
4. CXCL1 up-regulates PLCE1 by binding. PMID 17251915
5. CXCL1 down-regulates PRKACA by binding. PMID 17251915
6. CXCL1 increases the expression of GLI2 by transcriptional regulation (indirect). PMID 16885213
7. CXCL1 increases the expression of GLI3 by transcriptional regulation (indirect). PMID 16885213